Relations between molecules in a Homo sapiens pathway from PANTHER.
The pairs below are inferred automatically from reactions and complexes. Any citations are for those, not for the pair itself.

propionyl-CoA is consumed under control of PCCA, PCCB [PMID 6765947, 13752080, 16023992].
hydrogencarbonate is consumed under control of PCCA, PCCB [PMID 3460076, 8188292, 8434582].
MMUT controls production of succinyl-CoA.
propionyl-CoA reacts with hydrogencarbonate.

Genes (3): MMUT, PCCA, PCCB
Small molecules (3): hydrogencarbonate; propionyl-CoA; succinyl-CoA

Pathway: Methylmalonyl pathway